Organism: Schizosaccharomyces pombe
Source: Gene Ontology annotations (PomBase)

Targets (1):
- gcs1 (SPAC22F3.10c), glutamate-cysteine ligase Gcs1: target of glutamate-cysteine ligase regulator activity, orthology

Protein: gcs2
Regulator gene: SPCC737.06c, glutamate-cysteine ligase regulatory subunit Gcs2
